Organism: Chlamydia trachomatis serovar D (strain ATCC VR-885 / DSM 19411 / UW-3/Cx)

Sub-pathway: phosphatidylethanolamine from CDP-diacylglycerol
Step 2 of 2: Phosphatidylserine decarboxylase proenzyme, gene psd (CT_699), UniProt P0CD79, EC 4.1.1.65
  a 1,2-diacyl-sn-glycero-3-phospho-L-serine + H(+) = a 1,2-diacyl-sn-glycero-3-phosphoethanolamine + CO2 [RHEA:20828]
  Cofactors: pyruvate
  Location: Cell membrane; Peripheral membrane protein
  Function: Catalyzes the formation of phosphatidylethanolamine (PtdEtn) from phosphatidylserine (PtdSer).
  Evidence for the pathway: by sequence model

Pathway: phosphatidylethanolamine biosynthesis (phospholipid metabolism) in Chlamydia trachomatis serovar D (strain ATCC VR-885 / DSM 19411 / UW-3/Cx).
